Cycloheximide
Mesocricetus auratus, Comparative Toxicogenomics Database, MeSH D003513

Interactions in context:
- Cycloheximide inhibits the reaction [POMC protein modified form results in increased chemical synthesis of Adrenal Cortex Hormones] (PMID 2993719)

Effects on cell and tissue processes:
- Cycloheximide results in increased stress granule disassembly, in Kidney, Cell Line (PMID 28241074)
